Caption: (A) Overview of the mating cycle in C. albicans. White MTLa and MTLα cells must switch to the opaque state to undergo mating and formation of a mononuclear tetraploid a/α cell. A reduction in ploidy back to the diploid (or near diploid) can occur by random chromosome loss.(B) A scheme for selection of diploid progeny strains from tetraploids. A tetraploid strain, RBY18, heterozygous for the GAL1 gene on Chromosome (Chr) 1 and for all four MTL alleles on Chr 5 was constructed by mating MTLa and MTLα diploid strains, as shown. After induction of chromosome instability, strains that had undergone a reduction in ploidy were selected for by growth on 2-deoxygalactose (2-DOG) medium, as only strains that have lost the GAL1 gene are able to grow on medium containing 2-DOG. Progeny strains were subsequently analyzed by PCR of the MTL locus and by flow cytometric analysis to confirm they were diploid strains. Strains were then analyzed by SNP and CGH microarrays to determine their genetic content.
Paper: The Parasexual Cycle in Candida albicans Provides an Alternative Pathway to Meiosis for the Formation of Recombinant Strains. Anja Forche, et al. PLoS Biol. 2008 May;6(5):e110. PMC2365976, F1
Pathway figure: The Parasexual Cycle in Candida albicans Provides an Alternative Pathway to Meiosis for the Formation of Recombinant Strains
